GSN (gelsolin)
Signalling relations curated in SPIKE. Organism: Homo sapiens.

- Upstream: CASP3 activates (+) GSN by proteolytic processing. ]generates an N-terminal fragment that cleaves actin in a Ca2+ independent manner, super-active. [Kothakota 1997, PMID 9323209] [Geng 1998, PMID 9930654]
- Upstream: CASP3 inhibits (-) GSN by proteolytic processing [Geng 1998, PMID 9930654] [Kothakota 1997, PMID 9323209]
- Downstream: GSN activates (+) f-actin, acting on ACTG1. an actin binding protein that regulates actin filament dynamics by severing actin filaments, capping filament ends and nucleating filament assembly [Silacci 2004, PMID 15526166]
- Downstream: GSN activates (+) cytosk. stability [Kwiatkowski 1999, PMID 10047530]
- Interacts with: TOM1L1 (IP) [PMID 16169070]; GRB2 (Y2H) [PMID 17145710]; ACTA1 [PMID 10854330]; ACTN4 (IP) [PMID 16713569]; CASP4 (Y2H) [PMID 17145710, 17353931]; AR (IP) [PMID 16713569]; PPM1B (Y2H) [PMID 17145710, 17353931]; VDAC1 (IP) [PMID 17254575]; TRAF3IP2 [PMID 12732734]